Dikicioglu2018 - Genome-scale metabolic model of Saccharomyces cerevisiae including comprehensive iron metabolism network (BioModels MODEL1709260000): Aminoacyl-tRNA biosynthesis
Organism: Saccharomyces cerevisiae S288C
35 reactions and 36 genes.
The model assigns no subsystems; reactions are grouped by the KEGG pathway of their KEGG reaction, so a group may be only a fragment of its pathway.

- ATP + L-alanine + tRNA(Ala), cytoplasmic => Ala-tRNA(Ala) + AMP + diphosphate in the cytoplasm. alanyl-tRNA synthetase, encoded by ALA1 [YOR335C]. PMID 7761427.
- ATP + L-arginine + tRNA(Arg), cytoplasmic => AMP + Arg-tRNA(Arg) + diphosphate in the cytoplasm. arginyl-tRNA synthetase, encoded by YDR341C.
- ATP + L-arginine + tRNA(Arg), mitchondrial => AMP + Arg-tRNA(Arg) + diphosphate in the mitochondrion. arginyl-tRNA synthetase, encoded by MSR1 [YHR091C].
- ATP + L-asparagine + tRNA(Asn), cytoplasmic => AMP + Asn-tRNA(Asn) + diphosphate in the cytoplasm. Asparaginyl-tRNA synthetase, encoded by DED81 [YHR019C]. PMID 9605503.
- ATP + L-asparagine + tRNA(Asn), mitchondrial => AMP + Asn-tRNA(Asn) + diphosphate in the mitochondrion. asparaginyl-tRNA synthetase, miotchondrial, encoded by SLM5 [YCR024C]. PMID 9605503.
- ATP + L-aspartate + tRNA(Asp), cytoplasmic => AMP + Asp-tRNA(Asp) + diphosphate in the cytoplasm. Aspartyl-tRNA synthetase, encoded by DPS1 [YLL018C]. PMID 3902099.
- ATP + L-aspartate + tRNA(Asp), mitchondrial => AMP + Asp-tRNA(Asp) + diphosphate in the mitochondrion. Aspartyl-tRNA synthetase, encoded by MSD1 [YPL104W]. PMID 2668951.
- ATP + L-cysteine + tRNA(Cys), cytoplasmic => AMP + Cys-tRNA(Cys) + diphosphate in the cytoplasm. cysteinyl-tRNA synthetase, encoded by CRS1 [YNL247W]. PMID 9523015.
- ATP + L-glutamine + tRNA(Gln), cytoplasmic => AMP + diphosphate + Gln-tRNA(Gln) in the cytoplasm. glutaminyl-tRNA synthetase, encoded by GLN4 [YOR168W]. PMID 2991203.
- ATP + L-glutamate + tRNA(Glu), cytoplasmic => AMP + diphosphate + Glu-tRNA(Glu) in the cytoplasm. glutamyl-tRNA synthetase, encoded by GUS1 [YGL245W].
- ATP + L-glutamate + tRNA(Glu), mitchondrial => AMP + diphosphate + Glu-tRNA(Glu) in the mitochondrion. glutamyl-tRNA synthetase, encoded by MSE1 [YOL033W]. PMID 7607232.
- ATP + L-glycine + tRNA(Gly), cytoplasmic => AMP + diphosphate + Gly-tRNA(Gly) in the cytoplasm. glycyl-tRNA synthetase, encoded by GRS1 [YBR121C] or GRS2 [YPR081C]. PMID 10874035.
- ATP + L-histidine + tRNA(His), cytoplasmic => AMP + diphosphate + His-tRNA(His) in the cytoplasm. histidyl-tRNA synthetase, encoded by HTS1 [YPR033C]. PMID 1459448.
- ATP + L-histidine + tRNA(His), mitchondrial => AMP + diphosphate + His-tRNA(His) in the mitochondrion. histidyl-tRNA synthetase, encoded by HTS1 [YPR033C]. PMID 1459448.
- ATP + L-isoleucine + tRNA(Ile), cytoplasmic => AMP + diphosphate + Ile-tRNA(Ile) in the cytoplasm. isoleucyl-tRNA synthetase, encoded by ILS1 [YBL076C]. PMID 7619074.
- ATP + L-isoleucine + tRNA(Ile), mitchondrial => AMP + diphosphate + Ile-tRNA(Ile) in the mitochondrion. isoleucyl-tRNA synthetase, encoded by ISM1 [YPL040C]. PMID 7607232.
- ATP + L-leucine + tRNA(Leu), cytoplasmic => AMP + diphosphate + Leu-tRNA(Leu) in the cytoplasm. leucyl-tRNA synthetase, encoded by CDC60 [YPL160W]. PMID 9742237.
- ATP + L-leucine + tRNA(Leu), mitchondrial => AMP + diphosphate + Leu-tRNA(Leu) in the mitochondrion. leucyl-tRNA synthetase, encoded by NAM2 [YLR382C]. PMID 1990003.
- ATP + L-lysine + tRNA(Lys), cytoplasmic => AMP + diphosphate + Lys-tRNA(Lys) in the cytoplasm. lysyl-tRNA synthetase, encoded by KRS1 [YDR037W]. PMID 2903861.
- ATP + L-lysine + tRNA(Lys), mitchondrial => AMP + diphosphate + Lys-tRNA(Lys) in the mitochondrion. lysyl-tRNA synthetase, encoded by MSK1 [YNL073W]. PMID 2016746.
- ATP + L-methionine + tRNA(Met), cytoplasmic => AMP + diphosphate + Met-tRNA(Met) in the cytoplasm. methionyl-tRNA synthetase, encoded by MES1 [YGR264C]. PMID 6304034.
- ATP + L-methionine + tRNA(Met), mitchondrial => AMP + diphosphate + Met-tRNA(Met) in the mitochondrion. methionyl-tRNA synthetase, encoded by MSM1 [YGR171C]. PMID 2645139.
- 10-formyl-THF + Met-tRNA(Met) => fMet-tRNA(fMet) + H+ + THF in the mitochondrion. methionyl-tRNA formyltransferase, encoded by FMT1 [YBL013W].
- ATP + L-phenylalanine + tRNA(Phe), cytoplasmic => AMP + diphosphate + Phe-tRNA(Phe) in the cytoplasm. phenylalanyl-tRNA synthetase, encoded by FRS2 [YFL022C] and FRS1 [YLR060W]. PMID 3049607.
- ATP + L-phenylalanine + tRNA(Phe), mitchondrial => AMP + diphosphate + Phe-tRNA(Phe) in the mitochondrion. phenylalanyl-tRNA synthetase, encoded by MSF1 [YPR047W]. PMID 3029120.
- ATP + L-proline + tRNA(Pro), cytoplasmic => AMP + diphosphate + H+ + Pro-tRNA(Pro) in the cytoplasm. prolyl-tRNA synthetase, encoded by YHR020W.
- ATP + L-serine + tRNA(Ser), cytoplasmic => AMP + diphosphate + Ser-tRNA(Ser) in the cytoplasm. seryl-tRNA synthetase, encoded by SES1 [YDR023W] or DIA4 [YHR011W]. PMID 3031581.
- ATP + L-threonine + tRNA(Thr), cytoplasmic => AMP + diphosphate + Thr-tRNA(Thr) in the cytoplasm. threonyl-tRNA synthetase, encoded by THS1 [YIL078W]. PMID 2995918.
- ATP + L-threonine + tRNA(Thr), mitchondrial => AMP + diphosphate + Thr-tRNA(Thr) in the mitochondrion. threonyl-tRNA synthetase, encoded by MST1 [YKL194C]. PMID 2999113.
- ATP + L-tryptophan + tRNA(Trp), cytoplasmic => AMP + diphosphate + Trp-tRNA(Trp) in the cytoplasm. tryptophanyl-tRNA synthetase, encoded by WRS1 [YOL097C]. PMID 9046085.
- ATP + L-tryptophan + tRNA(Trp), mitchondrial => AMP + diphosphate + Trp-tRNA(Trp) in the mitochondrion. tryptophanyl-tRNA synthetase, encoded by MSW1 [YDR268W]. PMID 2999114.
- ATP + L-tyrosine + tRNA(Tyr), cytoplasmic => AMP + diphosphate + Tyr-tRNA(Tyr) in the cytoplasm. tyrosyl-tRNA synthetase, encoded by TYS1 [YGR185C]. PMID 8509419.
- ATP + L-tyrosine + tRNA(Tyr), mitchondrial => AMP + diphosphate + Tyr-tRNA(Tyr) in the mitochondrion. tyrosyl-tRNA synthetase, encoded by MSY1 [YPL097W]. PMID 3315228.
- ATP + L-valine + tRNA(Val), cytoplasmic => AMP + diphosphate + Val-tRNA(Val) in the cytoplasm. valyl-tRNA synthetase, encoded by VAS1 [YGR094W]. PMID 3294828.
- ATP + L-valine + tRNA(Val), mitchondrial => AMP + diphosphate + Val-tRNA(Val) in the mitochondrion. valyl-tRNA synthetase, encoded by VAS1 [YGR094W]. PMID 3294828.